Organism: Silicibacter TM1040
Source: RegPrecise 3
Regulator type: Transcription factor
Regulation mode: activator
Size: 1 genes in 1 operons
Method: comparative genomics reconstruction; positions are relative to the first gene's start codon

Regulated operons:
- czcD. Site: AACCTCTAGTCACTAGAGCAA at -71 (score 6.3). Genes: czcD (TM1040_2930): Co/Zn/Cd efflux protein.

Regulon: CadR-PbrR regulon
Biological process: Lead resistance; Cadmium resistance
Effector: Lead ion, (Pb2+); Cadmium, ion (Cd2+)
Regulator family: MerR
Regulator locus tag: TM1040_2931
Regulog: CadR-PbrR - Rhodobacterales
